Pathway figure: Notch signaling pathways are shown mainly above
Paper: Adipose Tissue-Specialized Immunologic Features Might Be the Potential Therapeutic Target of Prospective Medicines for Obesity. Fan Yao, et al. J Diabetes Res. 2017;2017:4504612. PMC5390594, Figure 2
Possible Homo sapiens genes, matched automatically to the figure's text: IRAK2, EIF4E, SOCS3, IRF8

Caption: The Notch signaling pathways are shown mainly above. The Notch receptor on the cell membrane combines with a DII4 ligand and induces the translocation of NICD from cytoplasm into cell nucleus, binding with RNP-J. Likewise, TLR4 could play a role in Notch signaling pathway to regulate IRAK2, eif4E, and NF-κB, activating the RBP-J signal. However, SOCS3 inhibits one key protein IRAK2 among the signals above.
